Decreased, locomotion leads to Increased, predation
Key event relationship 651, AOP-Wiki
Upstream event: Decreased, locomotion
Downstream event: Increased, predation

Part of:
- Histamine (H2) receptor antagonism leading to reduced survival (AOP 99)